Organism: Homo sapiens
Source: DisGeNet, disease

Members (5):
1. ABAT, ATXN7, CHRNB2, PMP22, TTPA

Category: Reflex, Ankle, Abnormal